Pathway figure: The schematic pathway of the SCG GABAergic signalling system involved in sympathetic activity and arrhythmias
Paper: A novel sympathetic neuronal GABAergic signalling system regulates NE release to prevent ventricular arrhythmias after acute myocardial infarction. Yugen Shi, et al. Acta Physiol (Oxf). 2019 Oct;227(2):e13315. PMC6813916, F6

Caption: The schematic pathway of the SCG GABAergic signalling system involved in sympathetic activity and arrhythmias. SCG sympathetic neurons were positive for both P2X7Rs and GABAARs. GABA blocked the ATP‐induced [Ca2+]i elevation in vitro. Our results likely show another receptor‐receptor interaction model that is commonly observed in central neuronal synaptic functions. By inhibiting P2X7Rs, GABA blocks NE release from sympathetic neurons both inside and outside of cardiac tissues. By regulating sympathetic activity, GABA can attenuate arrhythmias in post‐MI rats, indicating that the GABAergic system could be a potential therapeutic target to protect the heart from arrhythmias post MI
